A tailoring enzyme of natural product biosynthesis.

Organism: Streptomyces sp.
Cluster: altemicidin, SB-203207, SB-203208 (MIBiG BGC0001925)
Cofactors: Ni, Zn
Catalyzes the two-step oxidation and decarboxylation of L-cysteine
Entry retired

Reaction 1: decarboxylation, oxidation. Two step oxidation and decarboxylation of L-cysteine with an amide transfer to the thiol group.
  N[C@@H](CS)C(=O)O.O.O=O.O=O => NS(=O)(=O)CC=O + O + O + O=C=O [intermediate]
  reaction SMARTS: [#7:2]-[#6:1](/[#6:6]-[#16:7])-[#6:3](=[#8:4])-[#8:5].[#8:8]=[#8:9].[#8:10]=[#8:11].[#8:12]>>[#8:12]=[#6:1]-[#6:6]-[#16:7](=[#8:8])(-[#7:2])=[#8:10].[#8:4]=[#6:3]=[#8:5].[#8:9].[#8:11]
  Rhea 81871, EC 1.13.11.95
  evidence: Heterologous expression, In vitro assay, Site-directed mutagenesis; doi:10.1038/s41929-026-01493-z

References: doi:10.1038/s41929-026-01493-z, doi:10.1038/s41467-018-08093-x

The enzyme is SbzM, Cupin dioxygenase (MITE MITE0000481; uniprot P0DY49, genpept BBG06562.1).